# High-affinity zinc uptake system protein znuA (znuA, PA5498)

Organism: Pseudomonas aeruginosa PAO1
Location: Periplasm
General function: Involved in metal ion binding
Specific function: Involved in the high-affinity zinc uptake transport system